ACO2 (aconitase 2, mitochondrial)
Signalling relations curated in SPIKE. Organism: Homo sapiens.

Interacts with: MED6 (IP) [PMID 16713569]; DGKQ (IP) [PMID 16713569]; TRAPPC6B (IP) [PMID 16713569]; DHX35 (IP) [PMID 16713569]; FXN (IP) [PMID 16713569]; ATG5 (IP) [PMID 16713569]; DYM (IP) [PMID 16713569]